Coenzyme A biosynthesis in Bacillus velezensis (strain DSM 23117 / BGSC 10A6 / LMG 26770 / FZB42) (Bacillus amyloliquefaciens subsp. plantarum)

Class: Cofactor biosynthesis

Sub-pathway: CoA from (R)-pantothenate
Step 1 of 5: Pantothenate kinase, gene coaA (RBAM_021890), UniProt A7Z6C4, EC 2.7.1.33
  (R)-pantothenate + ATP = (R)-4'-phosphopantothenate + ADP + H(+) [RHEA:16373]
  Location: Cytoplasm
  Evidence for the pathway: by sequence model
Step 1 of 5: Type III pantothenate kinase, gene coaX (RBAM_000810), UniProt A7Z0J3, EC 2.7.1.33
  (R)-pantothenate + ATP = (R)-4'-phosphopantothenate + ADP + H(+) [RHEA:16373]
  Cofactors: NH4(+), K(+)
  Location: Cytoplasm
  Function: Catalyzes the phosphorylation of pantothenate (Pan), the first step in CoA biosynthesis.
  Evidence for the pathway: by sequence model
Step 4 of 5: Phosphopantetheine adenylyltransferase, gene coaD (RBAM_014880), UniProt A7Z4C5, EC 2.7.7.3
  (R)-4'-phosphopantetheine + ATP + H(+) = 3'-dephospho-CoA + diphosphate [RHEA:19801]
  Cofactors: Mg(2+)
  Location: Cytoplasm
  Evidence for the pathway: by sequence model
